A KEGG ortholog group

## Functional classification
  KEGG Orthology (KO) > Brite Hierarchies > Protein families: genetic information processing > Chromosome and associated proteins
  Chromosome and associated proteins > Eukaryotic type > Meiosis-specific proteins > Synaptonemal complex

Name of this ortholog: synaptonemal complex central element protein 2
KEGG ortholog K19535
Symbol: SYCE2

## Genes in model organisms
  Homo sapiens (human): SYCE2
  Mus musculus (house mouse): Syce2
  Rattus norvegicus (rat): Syce2
  Danio rerio (zebrafish): syce2

## Cross-references
  GO: 0000795

## References
  Bolcun-Filas E et al. SYCE2 is required for synaptonemal complex assembly, double strand break repair, and homologous recombination. J Cell Biol 176:741-7 (2007) doi:10.1083/jcb.200610027
  Hamer G et al. Characterization of a novel meiosis-specific protein within the central element of the synaptonemal complex. J Cell Sci 119:4025-32 (2006) doi:10.1242/jcs.03182
